lanosteryl ester (cpd39924) in ModelSEED biochemistry

formula C31H49O2R, charge 0; SMILES *C(=O)O[C@H]1CC[C@]2(C)C3=C(CC[C@H]2C1(C)C)[C@]1(C)CC[C@H]([C@H](C)CCC=C(C)C)[C@@]1(C)CC3

Synonyms: lanosterol ester; lanosterol esters; lanosteryl esters

ChEBI 52394

Formed in:
- Lanosterol + an acyl-CoA <=> CoA + lanosteryl ester (rxn50194)
Consumed in:
- H2O + lanosteryl ester <=> Lanosterol + a carboxylate (rxn50203)